Causal activity model. Organism: Mus musculus.

1. activity of Traf3ip2 [PMID 19155511]
   part of: interleukin-17A-mediated signaling pathway (part of cytokine-mediated signaling pathway; part of eosinophil mediated immunity) [PMID 19155511]; cytokine-mediated signaling pathway [PMID 19155511]; gene expression (input Il5; input Il13; input Ccl24) [PMID 19155511]; mucus secretion [PMID 19155511]; response to xenobiotic stimulus [PMID 19155511]

2. activity of Traf3ip2 [PMID 22585710]
   part of: spleen development [PMID 22585710]; lymph node development [PMID 22585710]; immunoglobulin production [PMID 22585710]; kidney development [PMID 22585710]; T cell differentiation [PMID 22585710]

3. ubiquitin protein ligase activity, enabled by Traf3ip2 [PMID 19825828]
   input: Traf6 [PMID 19825828]
   part of: interleukin-17-mediated signaling pathway [PMID 19825828]; gene expression (input Cxcl1; input Il6) [PMID 19825828]; protein polyubiquitination (part of interleukin-17-mediated signaling pathway; input Traf6) [PMID 19825828]
   Through the use of the Ubc13-Uev1A E2 complex, Act1 mediated the lysine-63-linked ubiquitination of tumor necrosis factor receptor-associated factor 6 (TRAF6), a component of IL-17-mediated signaling.

4. activity of Traf3ip2 [PMID 20543113]
   part of: B cell affinity maturation [PMID 20543113]; transitional two stage B cell differentiation [PMID 20543113]; B cell homeostasis [PMID 20543113]

5. activity of Traf3ip2 [PMID 19155512]
   part of: interleukin-17-mediated signaling pathway (part of gene expression; part of neutrophil activation; part of inflammatory response) [PMID 19155512]; response to cytokine (part of gene expression; part of eosinophil homeostasis; part of inflammatory response) [PMID 19155512]; gene expression [PMID 19155512]

6. activity of Traf3ip2 [PMID 18624351]
   part of: inflammatory response [PMID 18624351]; CD40 signaling pathway (part of immunoglobulin production (part of B cell mediated immunity)) [PMID 18624351]; tumor necrosis factor-mediated signaling pathway [PMID 18624351]

7. activity of Traf3ip2 [PMID 21856933]
   part of: cellular response to cytokine stimulus (part of establishment of T cell polarity (part of type 2 immune response (part of inflammatory response); input T-helper 2 cell); part of cytokine production (part of type 2 immune response (part of inflammatory response); input T cell); input Il25) [PMID 21856933]; immunoglobulin production [PMID 21856933]; gene expression (input Gata3; input Gfi1) [PMID 21856933]

8. activity of Ikbke [PMID 21822257]
   part of: regulation of protein-containing complex assembly [PMID 21822257]; mRNA stabilization [PMID 21822257]; peptidyl-serine phosphorylation (input Traf3ip2) [PMID 21822257]

9. activity of Traf3ip2 [PMID 20303295]
   part of: T cell activation (part of inflammatory response) [PMID 20303295]; interleukin-17-mediated signaling pathway (part of inflammatory response) [PMID 20303295]

10. activity of Tnfsf13b [PMID 18624351]
   part of: tumor necrosis factor-mediated signaling pathway [PMID 18624351]; B cell differentiation [PMID 18624351]

11. activity of Traf6 [PMID 19825828]
   part of: interleukin-17-mediated signaling pathway [PMID 19825828]; protein polyubiquitination (part of interleukin-17-mediated signaling pathway; input Traf6) [PMID 19825828]

12. activity of Traf3ip2 [PMID 20660351]
   part of: skin development [PMID 20660351]; interleukin-17-mediated signaling pathway (part of immune response) [PMID 20660351]

13. protein kinase activity, enabled by Ikbke [PMID 21822257]
   input: Traf3ip2 [PMID 21822257]
   part of: interleukin-17-mediated signaling pathway (part of gene expression (part of immune response)) [PMID 21822257]

14. protein binding, enabled by Il17ra [PMID 28561022]
   part of: protein catabolic process (part of T-helper 17 type immune response; input Notch1) [PMID 28561022]; interleukin-17-mediated signaling pathway [PMID 28561022]

15. protein binding, enabled by Notch1 [PMID 28561022]
   part of: protein catabolic process (part of T-helper 17 type immune response; input Notch1) [PMID 28561022]; interleukin-17-mediated signaling pathway [PMID 28561022]

16. protein binding, enabled by Traf3ip2 [PMID 28561022]
   part of: interleukin-17-mediated signaling pathway [PMID 28561022]; protein import into nucleus (part of gene expression (part of T-helper 17 type immune response)) [PMID 28561022]

17. protein binding, enabled by Notch1 [PMID 28561022]
   part of: interleukin-17-mediated signaling pathway [PMID 28561022]; protein import into nucleus (part of gene expression (part of T-helper 17 type immune response)) [PMID 28561022]

18. protein binding, enabled by Traf3ip2 [PMID 29563620]
   occurs in: nucleus [PMID 29563620]
   part of: cellular response to interleukin-17 (part of protein localization to P-body (input Traf3ip2); part of protein localization to nucleus (input Traf3ip2))

19. protein binding, enabled by Traf3ip2 [PMID 29563620]
   occurs in: cytoplasmic vesicle [PMID 29563620]
   part of: cellular response to interleukin-17 (part of protein localization to P-body (input Traf3ip2); part of protein localization to nucleus (input Traf3ip2)) [PMID 29563620]

20. protein binding, enabled by Srsf1 [PMID 29563620]
   occurs in: nucleus [PMID 29563620]
   part of: cellular response to interleukin-17 (part of protein localization to P-body (input Traf3ip2); part of protein localization to nucleus (input Traf3ip2)) [PMID 29563620]

21. protein binding, enabled by Elavl1 [PMID 29563620]
   occurs in: cytoplasmic vesicle [PMID 29563620]
   part of: cellular response to interleukin-17 (part of protein localization to P-body (input Traf3ip2); part of protein localization to nucleus (input Traf3ip2))

22. activity of Traf3ip2 [PMID 17277779]
   part of: interleukin-17A-mediated signaling pathway (part of inflammatory response) [PMID 17277779]

23. activity of Traf3ip2 [PMID 17277779]
   part of: interleukin-17A-mediated signaling pathway (part of inflammatory response) [PMID 17277779]

24. activity of Traf3ip2 [PMID 17277779]
   part of: interleukin-17A-mediated signaling pathway (part of inflammatory response) [PMID 17277779]

25. activity of Il17a [PMID 17785852]
   is causally upstream of step 27 (Traf3ip2 activity) [PMID 17785852]

26. activity of Tnf [PMID 17785852]
   is causally upstream of step 27 (Traf3ip2 activity) [PMID 17785852]

27. activity of Traf3ip2 [PMID 17785852]
   part of: mRNA stabilization (input Cxcl1) [PMID 17785852]

28. activity of Cd40 [PMID 18624351]
   part of: CD40 signaling pathway (part of immunoglobulin production (part of B cell mediated immunity)) [PMID 18624351]

29. activity of Il25 [PMID 19155511]
   part of: T-helper 2 cell cytokine production [PMID 19155511]

30. protein binding, enabled by Traf6 [PMID 19825828]
   part of: interleukin-17-mediated signaling pathway [PMID 19825828]

31. protein binding, enabled by Il17ra [PMID 19825828]
   part of: interleukin-17-mediated signaling pathway [PMID 19825828]

32. protein binding, enabled by Traf3ip2 [PMID 21822257]
   part of: interleukin-17-mediated signaling pathway (part of gene expression (part of immune response)) [PMID 21822257]

33. protein binding, enabled by Ikbke [PMID 21822257]
   part of: interleukin-17-mediated signaling pathway (part of gene expression (part of immune response)) [PMID 21822257]

34. activity of Traf2 [PMID 21822258]
   part of: interleukin-17-mediated signaling pathway (part of mRNA stabilization) [PMID 21822258]

35. activity of Traf5 [PMID 21822258]
   part of: interleukin-17-mediated signaling pathway (part of mRNA stabilization) [PMID 21822258]

36. protein binding, enabled by Traf3ip2 [PMID 21822258]
   part of: interleukin-17-mediated signaling pathway (part of mRNA stabilization) [PMID 21822258]

37. protein binding, enabled by Traf5 [PMID 21822258]
   part of: interleukin-17-mediated signaling pathway (part of mRNA stabilization) [PMID 21822258]

38. protein binding, enabled by Srsf1 [PMID 21822258]
   part of: interleukin-17-mediated signaling pathway (part of mRNA stabilization) [PMID 21822258]

39. molecular function regulator activity, enabled by Srsf1 [PMID 21822258]
   part of: mRNA stabilization [PMID 21822258]

40. mRNA binding, enabled by Srsf1 [PMID 21822258]
   part of: interleukin-17-mediated signaling pathway (part of mRNA stabilization) [PMID 21822258]

41. activity of Usp25 [PMID 23042150]
   part of: interleukin-17-mediated signaling pathway (part of I-kappaB phosphorylation; part of stress-activated protein kinase signaling cascade; part of chemokine production; part of cytokine production; part of mRNA metabolic process; part of immune response; part of protein-containing complex assembly) [PMID 23042150]

42. activity of Usp25 [PMID 23453926]
   part of: response to oxidative stress [PMID 23453926]

43. activity of Traf3ip2 [PMID 23042150]
   part of: protein ubiquitination [PMID 23042150]

44. activity of Traf3ip2 [PMID 23995070]
   part of: interleukin-17-mediated signaling pathway (part of immune response) [PMID 23995070]

45. activity of Traf3ip2 [PMID 27040306]
   part of: cellular response to steroid hormone stimulus

46. activity of Traf3ip2 [PMID 27466370]
   part of: heart development [PMID 27466370]

47. activity of Il17a [PMID 28561022]
   part of: Notch signaling pathway [PMID 28561022]
   IL-17 stimulation induces NOTCH1 activation in oligodendrocyte progenitor cells, contributing to Th17-mediated demyelinating disease.

48. protein binding, enabled by Traf3ip2 [PMID 29563620]
   part of: cellular response to interleukin-17 (part of protein localization to P-body (input Traf3ip2); part of protein localization to nucleus (input Traf3ip2)) [PMID 29563620]

49. protein binding, enabled by Dcp1b [PMID 29563620]
   part of: cellular response to interleukin-17 (part of protein localization to P-body (input Traf3ip2); part of protein localization to nucleus (input Traf3ip2)) [PMID 29563620]

50. protein binding, enabled by Il17rb [PMID 19155511]

51. protein binding, enabled by Traf3ip2 [PMID 19155511, PMID 19155512]

52. protein binding, enabled by Il17re [PMID 19155512]

53. activity of Traf3ip2
Other statements:
- gene expression (part of interleukin-17A-mediated signaling pathway (part of inflammatory response)) [PMID 17277779]

Gene products: Ccl24, Cd40, Cxcl1, Dcp1b, Elavl1, Gata3, Gfi1, Ikbke, Il13, Il17a, Il17ra, Il17rb, Il17re, Il25, Il5, Il6, Notch1, Srsf1, Tnf, Tnfsf13b, Traf2, Traf3ip2, Traf5, Traf6, Usp25

Model: Traf3ip2 mouse